Organism: Pinus banksiana (Jack pine) (Pinus divaricata)

Member: (+)-3-carene synthase 1, chloroplastic, gene TPS-(+)3car1, UniProt R9QMW4, EC 4.2.3.107, 4.2.3.113
  (2E)-geranyl diphosphate => (+)-car-3-ene + diphosphate [RHEA:32539] PMID:23679205
  (2E)-geranyl diphosphate => terpinolene + diphosphate [RHEA:25500] PMID:23679205
  Cofactors: Mg(2+), Mn(2+)
  Location: Plastid, chloroplast
  Evidence for the pathway: experimental (PMID:23679205)
Member: (+)-3-carene synthase 2, chloroplastic, gene TPS-(+)3car2, UniProt R9QMR6, EC 4.2.3.107
  (2E)-geranyl diphosphate => (+)-car-3-ene + diphosphate [RHEA:32539] PMID:23679205
  Cofactors: Mg(2+), Mn(2+)
  Location: Plastid, chloroplast
  Function: Monoterpene synthase (TPS) involved in the biosynthesis of monoterpene natural products included in conifer oleoresin secretions and volatile emissions; these compounds contribute to biotic and abiotic stress defense against herbivores and pathogens (PubMed:23679205). Catalyzes the conversion of (2E)-geranyl diphosphate (GPP) to (+)-3-carene (PubMed:23679205).
  Evidence for the pathway: experimental (PMID:23679205)
Member: (+)-alpha pinene synthase 1, chloroplastic, gene TPS-(+)Apin1, UniProt R9QMR1, EC 4.2.3.121
  (2E)-geranyl diphosphate => (1R,5R)-alpha-pinene + diphosphate [RHEA:32575] PMID:23679205
  Cofactors: Mg(2+), Mn(2+)
  Location: Plastid, chloroplast
  Function: Monoterpene synthase (TPS) involved in the biosynthesis of monoterpene natural products included in conifer oleoresin secretions and volatile emissions; these compounds contribute to biotic and abiotic stress defense against herbivores and pathogens (PubMed:23679205). Catalyzes the conversion of (2E)-geranyl diphosphate (GPP) to (+)-alpha-pinene (PubMed:23679205).
  Evidence for the pathway: experimental (PMID:23679205)
Member: (-)-alpha-pinene synthase 1, chloroplastic, gene TPS-(-)A/Bpin1, UniProt R9QMW1, EC 4.2.3.119, 4.2.3.52, 4.2.3.120
  (2E)-geranyl diphosphate => (1S,5S)-alpha-pinene + diphosphate [RHEA:25488] PMID:23679205
  (2E)-geranyl diphosphate => (1S,5S)-beta-pinene + diphosphate [RHEA:25496] PMID:23679205
  (2E)-geranyl diphosphate => (-)-beta-phellandrene + diphosphate [RHEA:25492] PMID:23679205
  Cofactors: Mg(2+), Mn(2+)
  Location: Plastid, chloroplast
  Evidence for the pathway: experimental (PMID:23679205)
Member: (-)-alpha pinene synthase 1, chloroplastic, gene TPS-(-)Apin1, UniProt R9QMY9, EC 4.2.3.119, 4.2.3.120
  (2E)-geranyl diphosphate => (1S,5S)-alpha-pinene + diphosphate [RHEA:25488] PMID:23679205
  (2E)-geranyl diphosphate => (1S,5S)-beta-pinene + diphosphate [RHEA:25496] PMID:23679205
  Cofactors: Mg(2+), Mn(2+)
  Location: Plastid, chloroplast
  Evidence for the pathway: experimental (PMID:23679205)
Member: (-)-beta-phellandrene synthase 1, chloroplastic, gene TPS-(-)Bphell1, UniProt R9QMW7, EC 4.2.3.52
  (2E)-geranyl diphosphate => (-)-beta-phellandrene + diphosphate [RHEA:25492] PMID:23679205
  Cofactors: Mg(2+), Mn(2+)
  Location: Plastid, chloroplast
  Evidence for the pathway: experimental (PMID:23679205)
Member: (-)-beta-pinene synthase 1, chloroplastic, gene TPS-(-)Bpin1, UniProt R9QMR0, EC 4.2.3.120, 4.2.3.119
  (2E)-geranyl diphosphate => (1S,5S)-beta-pinene + diphosphate [RHEA:25496] PMID:23679205
  (2E)-geranyl diphosphate => (1S,5S)-alpha-pinene + diphosphate [RHEA:25488] PMID:23679205
  Cofactors: Mg(2+), Mn(2+)
  Location: Plastid, chloroplast
  Function: Monoterpene synthase (TPS) involved in the biosynthesis of monoterpene natural products included in conifer oleoresin secretions and volatile emissions; these compounds contribute to biotic and abiotic stress defense against herbivores and pathogens (PubMed:23679205). Catalyzes the conversion of (2E)-geranyl diphosphate (GPP) to (-)-beta-pinene and, to a lower extent, to (-)-alpha-pinene (PubMed:23679205).
  Evidence for the pathway: experimental (PMID:23679205)
Member: (-)-beta-pinene synthase 2, chloroplastic, gene TPS-(-)Bpin2, UniProt R9QMW5, EC 4.2.3.120, 4.2.3.119
  (2E)-geranyl diphosphate => (1S,5S)-beta-pinene + diphosphate [RHEA:25496] PMID:23679205
  (2E)-geranyl diphosphate => (1S,5S)-alpha-pinene + diphosphate [RHEA:25488] PMID:23679205
  Cofactors: Mg(2+), Mn(2+)
  Location: Plastid, chloroplast
  Evidence for the pathway: experimental (PMID:23679205)
Member: Alpha terpineol synthase, chloroplastic, gene TPS-Aterp, UniProt R9QMR5, EC 4.2.3.111, 4.2.3.112, 4.2.3.16, 3.1.7.11, 4.2.3.113
  (2E)-geranyl diphosphate + H2O => (S)-alpha-terpineol + diphosphate [RHEA:32551] PMID:23679205
  (2E)-geranyl diphosphate + H2O => (R)-alpha-terpineol + diphosphate [RHEA:32555] PMID:23679205
  (2E)-geranyl diphosphate + H2O => (2E)-geraniol + diphosphate [RHEA:32679] PMID:23679205
  (2E)-geranyl diphosphate => terpinolene + diphosphate [RHEA:25500] PMID:23679205
  (2E)-geranyl diphosphate => (4S)-limonene + diphosphate [RHEA:12869] PMID:23679205
  Cofactors: Mg(2+), Mn(2+)
  Location: Plastid, chloroplast
  Evidence for the pathway: experimental (PMID:23679205)
Member: Monoterpene synthase like 1, chloroplastic, gene TPS-mono1, UniProt R9QMR2, EC 4.2.3.-
  Cofactors: Mg(2+), Mn(2+)
  Location: Plastid, chloroplast
  Function: Monoterpene synthase (TPS) involved in the biosynthesis of monoterpene natural products included in conifer oleoresin secretions and volatile emissions; these compounds contribute to biotic and abiotic stress defense against herbivores and pathogens.
  Evidence for the pathway: experimental (PMID:23679205)
Member: Monoterpene synthase like 2, chloroplastic, gene TPS-mono2, UniProt R9QMW6, EC 4.2.3.-
  Cofactors: Mg(2+), Mn(2+)
  Location: Plastid, chloroplast
  Function: Monoterpene synthase (TPS) involved in the biosynthesis of monoterpene natural products included in conifer oleoresin secretions and volatile emissions; these compounds contribute to biotic and abiotic stress defense against herbivores and pathogens.
  Evidence for the pathway: experimental (PMID:23679205)

Pathway: terpenoid biosynthesis (secondary metabolite biosynthesis) in Pinus banksiana (Jack pine) (Pinus divaricata).
